sfpq (ZFIN:ZDB-GENE-040426-2452)
GO-CAM causal activity model. Organism: Danio rerio.

Annotated activities:
- sfpq acts causally upstream of or within brain development [mutant phenotype: PMID 17393485]
- sfpq acts causally upstream of or within spinal cord motor neuron differentiation [mutant phenotype: PMID 28392072]
- sfpq acts causally upstream of or within rhombomere boundary formation [mutant phenotype: PMID 28392072]
- sfpq acts causally upstream of or within ventricular system development [mutant phenotype: PMID 9007238]
- sfpq acts causally upstream of or within formation of anatomical boundary [mutant phenotype: PMID 28392072]
- sfpq acts causally upstream of or within negative regulation of axon regeneration [mutant phenotype: PMID 24523552]
- sfpq acts causally upstream of or within midbrain-hindbrain boundary initiation [mutant phenotype: PMID 28392072]
- sfpq acts causally upstream of or within central nervous system neuron axonogenesis [mutant phenotype: PMID 28392072]
Other statements:
- sfpq (located in neuron projection) [direct assay: PMID 28392072]
- sfpq (located in nucleus) [direct assay: PMID 28392072]